DLD: pathway-derived functional interactions
Reactome functional interaction network. Organism: Homo sapiens.

DLD acts on [catalysis, same complex] DBT, DLST.
DLD acts on [catalysis] GCSH.
DLD acts on and is inhibited (-) by [catalysis, inhibition, same complex] DLAT.
DLD is acted on by [catalysis] BCKDK, PDK1, PDK3, PDK4, PDP1, PDP2, PDPR, PPM1K.
DLD is functionally linked, without direction, to [catalysis, inhibition] PDK2.
DLD is functionally linked, without direction, to [same complex, same reaction] PDHA1, PDHA2, PDHB, PDHX.
DLD is functionally linked, without direction, to [same complex, shared input] CLPP, CLPX.
DLD is functionally linked, without direction, to [same complex] BCKDHA, BCKDHB, DHTKD1, KGD4, OGDH.